energy-converting hydrogenase A subunit P
KEGG ortholog K14107
Symbol: ehaP

## Functional classification
* KEGG Orthology (KO) > Not Included in Pathway or Brite > Unclassified: metabolism > Energy metabolism

## Cross-references
* COG: COG1145

## References
* Thauer RK et al. Methanogenic archaea: ecologically relevant differences in energy conservation. Nat Rev Microbiol 6:579-91 (2008) doi:10.1038/nrmicro1931
* Tersteegen A and Hedderich R. Methanobacterium thermoautotrophicum encodes two multisubunit membrane-bound [NiFe] hydrogenases. Transcription of the operons and sequence analysis of the deduced proteins. Eur J Biochem 264:930-43 (1999) doi:10.1046/j.1432-1327.1999.00692.x
* Anderson I et al. Genomic characterization of methanomicrobiales reveals three classes of methanogens. PLoS One 4:e5797 (2009) doi:10.1371/journal.pone.0005797
